Organism: Chloroflexus aurantiacus (strain ATCC 29366 / DSM 635 / J-10-fl)

Sub-pathway: 4-methyl-5-(2-phosphoethyl)-thiazole from 5-(2-hydroxyethyl)-4-methylthiazole
Step 1 of 1: Hydroxyethylthiazole kinase, gene thiM (Caur_0375), UniProt A9WDL9, EC 2.7.1.50
  5-(2-hydroxyethyl)-4-methylthiazole + ATP = 4-methyl-5-(2-phosphooxyethyl)-thiazole + ADP + H(+) [RHEA:24212]
  Cofactors: Mg(2+)
  Evidence for the pathway: by sequence model

Sub-pathway: thiamine phosphate from 4-amino-2-methyl-5-diphosphomethylpyrimidine and 4-methyl-5-(2-phosphoethyl)-thiazole
Step 1 of 1: Thiamine-phosphate synthase, gene thiE (Caur_0374), UniProt A9WDL8, EC 2.5.1.3
  2-[(2R,5Z)-2-carboxy-4-methylthiazol-5(2H)-ylidene]ethyl phosphate + 4-amino-2-methyl-5-(diphosphooxymethyl)pyrimidine + 2 H(+) = thiamine phosphate + CO2 + diphosphate [RHEA:47844]
  2-(2-carboxy-4-methylthiazol-5-yl)ethyl phosphate + 4-amino-2-methyl-5-(diphosphooxymethyl)pyrimidine + 2 H(+) = thiamine phosphate + CO2 + diphosphate [RHEA:47848]
  4-methyl-5-(2-phosphooxyethyl)-thiazole + 4-amino-2-methyl-5-(diphosphooxymethyl)pyrimidine + H(+) = thiamine phosphate + diphosphate [RHEA:22328]
  Cofactors: Mg(2+)
  Function: Condenses 4-methyl-5-(beta-hydroxyethyl)thiazole monophosphate (THZ-P) and 2-methyl-4-amino-5-hydroxymethyl pyrimidine pyrophosphate (HMP-PP) to form thiamine monophosphate (TMP).
  Evidence for the pathway: by sequence model

Pathway: thiamine diphosphate biosynthesis (cofactor biosynthesis) in Chloroflexus aurantiacus (strain ATCC 29366 / DSM 635 / J-10-fl).
